Lipopolysaccharide biosynthesis in Xanthomonas oryzae pv. oryzae (strain MAFF 311018)

Class: Bacterial outer membrane biogenesis

Member: 2-dehydro-3-deoxyphosphooctonate aldolase, gene kdsA (XOO2816), UniProt Q2P1K6, EC 2.5.1.55
  D-arabinose 5-phosphate + phosphoenolpyruvate + H2O = 3-deoxy-alpha-D-manno-2-octulosonate-8-phosphate + phosphate [RHEA:14053]
  Location: Cytoplasm
  Evidence for the pathway: by sequence model
Member: 3-deoxy-manno-octulosonate cytidylyltransferase, gene kdsB (XOO2173), UniProt Q2P3E9, EC 2.7.7.38
  3-deoxy-alpha-D-manno-oct-2-ulosonate + CTP = CMP-3-deoxy-beta-D-manno-octulosonate + diphosphate [RHEA:23448]
  Location: Cytoplasm
  Function: Activates KDO (a required 8-carbon sugar) for incorporation into bacterial lipopolysaccharide in Gram-negative bacteria.
  Evidence for the pathway: by sequence model
